MAPK signaling pathway
Rattus norvegicus pathway, WikiPathways WP358
This pathway was inferred from Homo sapiens pathway WP382 (r95114)] with a 98.0% conversion rate.
Classified as: mitogen activated protein kinase signaling pathway

The mitogen-activated protein kinase (MAPK) cascade is a highly conserved module that is involved in various cellular functions, including cell proliferation, differentiation and migration. Mammals express at least four distinctly regulated groups of MAPKs, extracellular signal-related kinases (ERK)-1/2, Jun amino-terminal kinases (JNK1/2/3), p38 proteins (p38alpha/beta/gamma/delta) and ERK5, that are activated by specific MAPKKs: MEK1/2 for ERK1/2, MKK3/6 for the p38, MKK4/7 (JNKK1/2) for the JNKs, and MEK5 for ERK5. Each MAPKK, however, can be activated by more than one MAPKKK, increasing the complexity and diversity of MAPK signalling. Presumably each MAPKKK confers responsiveness to distinct stimuli. For example, activation of ERK1/2 by growth factors depends on the MAPKKK c-Raf, but other MAPKKKs may activate ERK1/2 in response to pro-inflammatory stimuli.

Source: KEGG http://www.genome.jp/dbget-bin/www_bget?pathway:map04010

How the pathway is wired (the order is not curated; it follows the arrows of the diagram):
1. Heteromeric G-protein leads to IP3 (dashed line)
2. IP3 leads to [Phosphatidylinositol signaling system] (dashed line)
3. IP3 leads to Ca²⁺
4. Ca²⁺ leads to (Rasgrp4, Rasgrp1, RASGRF2, Rasgrp2, Rasgrp3, Rasgrf1)
5. Ca²⁺ leads to (Ppp3cb, Ppp3cc, Ppp3r2, Ppp3ca, PPP3R1) (dashed line)
6. (Rasgrp4, Rasgrp1, RASGRF2, Rasgrp2, Rasgrp3, Rasgrf1) leads to (Rras {P}, Hras {P}, Rras2 {P}, Mras {P}, Nras {P}, Kras {P})
7. (Rras {P}, Hras {P}, Rras2 {P}, Mras {P}, Nras {P}, Kras {P}) leads to Mos:Braf:Raf1 {P} complex
8. Mos:Braf:Raf1 {P} complex leads to (Map2k1 {P at Ser222, P at Ser218}, Map2k2 {P at Ser226, P at Ser222})
9. (Map2k1 {P at Ser222, P at Ser218}, Map2k2 {P at Ser226, P at Ser222}) leads to (Mapk1 {P at Thr185, P at Tyr187}, Mapk3 {P at Thr202, P at Tyr204})
10. (Mapk1 {P at Thr185, P at Tyr187}, Mapk3 {P at Thr202, P at Tyr204}) leads to Mapt {P}
11. (Mapk1 {P at Thr185, P at Tyr187}, Mapk3 {P at Thr202, P at Tyr204}) leads to (Pla2g4d {P}, Pla2g4c {P}, Pla2g4a {P}, Pla2g4f {P}, Pla2g4b {P}, Pla2g4e {P})
12. (Mapk1 {P at Thr185, P at Tyr187}, Mapk3 {P at Thr202, P at Tyr204}) leads to (Rps6ka3 {P}, Mknk1 {P}, Mknk2 {P})
13. (Mapk1 {P at Thr185, P at Tyr187}, Mapk3 {P at Thr202, P at Tyr204}) leads to Elk4 {P}
14. Elk4 {P} -- Srf
15. Srf -> Fos (transcription/translation)
16. Fos -> Proliferation, differentiation (transcription/translation)
17. (Ppp3cb, Ppp3cc, Ppp3r2, Ppp3ca, PPP3R1) leads to Nfatc1 {P}
18. cAMP leads to PRKACA:Prkacb:Prkaca complex
19. cAMP leads to Rapgef2
20. Rapgef2 leads to (Rras {P}, Hras {P}, Rras2 {P}, Mras {P}, Nras {P}, Kras {P})
21. Ca²⁺ leads to Ca²⁺ (catalysed by Calcium channels)
22. DAG leads to (Prkcd, Prkcg, Prkca)
23. (Prkcd, Prkcg, Prkca) leads to Mos:Braf:Raf1 {P} complex
24. (Prkcd, Prkcg, Prkca) leads to (Rras {P}, Hras {P}, Rras2 {P}, Mras {P}, Nras {P}, Kras {P})
25. PRKACA leads to (Rap1a {P}, Rap1b {P at Ser179})
26. (Rap1a {P}, Rap1b {P at Ser179}) leads to Braf
27. Bdnf binds (Ntrk1, Ntrk2)
28. (Ntrk1, Ntrk2) -- Grb2
29. Grb2 leads to (Rras {P}, Hras {P}, Rras2 {P}, Mras {P}, Nras {P}, Kras {P}) (catalysed by (Sos2, Sos1))
30. Mknk1 {P} leads to Atf4 {P}
31. Egf binds Egfr
32. Egfr -- Grb2
33. Elk1 {P at Ser389, P at Ser383, P at Ser324} -- Srf
34. Fibroblast growth factors binds (Fgfr1, Fgfr2, Fgfr3, Fgfr4)
35. (Fgfr1, Fgfr2, Fgfr3, Fgfr4) -- Grb2
36. PTP (Ptpn7, Ptprr, Ptpn5, Dusp3) inhibits JNK (Mapk9 {P}, Mapk10 {P}, Mapk8 {P})
37. PTP (Ptpn7, Ptprr, Ptpn5, Dusp3) inhibits p38 (Mapk14 {P}, Mapk12 {P}, Mapk13 {P}, Mapk11 {P})
38. JNK (Mapk9 {P}, Mapk10 {P}, Mapk8 {P}) inhibits Nfatc1 {P}
39. JNK (Mapk9 {P}, Mapk10 {P}, Mapk8 {P}) leads to Jun {P at Ser73, P at Ser63}:Jund {P} complex
40. JNK (Mapk9 {P}, Mapk10 {P}, Mapk8 {P}) leads to (Atf2 {P}, Elk1 {P}, Tp53 {P})
41. Jun {P at Ser73, P at Ser63}:Jund {P} complex -> Proliferation, differentiation, inflammation ([Apoptosis]) (transcription/translation)
42. p38 (Mapk14 {P}, Mapk12 {P}, Mapk13 {P}, Mapk11 {P}) leads to (Atf2 {P}, Elk1 {P}, Tp53 {P})
43. p38 (Mapk14 {P}, Mapk12 {P}, Mapk13 {P}, Mapk11 {P}) leads to (Mef2c {P}, Max {P}, Elk4 {P}, Ddit3 {P})
44. p38 (Mapk14 {P}, Mapk12 {P}, Mapk13 {P}, Mapk11 {P}) leads to Rps6ka5 {P}
45. (Mef2c {P}, Max {P}, Elk4 {P}, Ddit3 {P}) -> Proliferation, differentiation, inflammation ([Apoptosis]) (transcription/translation)
46. Ptprr inhibits (Mapk1 {P at Thr185, P at Tyr187}, Mapk3 {P at Thr202, P at Tyr204})
47. (Nf1, Rasa1) inhibits (Rras {P}, Hras {P}, Rras2 {P}, Mras {P}, Nras {P}, Kras {P})
48. (Pdgfb, Pdgfa) binds Pdgfrb
49. Pdgfrb -- Grb2
50. MKP (Dusp1, Dusp10, Dusp4, Dusp8, Dusp7, Dusp9, Dusp2, Dusp16, Dusp6) inhibits (Mapk1 {P at Thr185, P at Tyr187}, Mapk3 {P at Thr202, P at Tyr204})
51. MKP (Dusp1, Dusp10, Dusp4, Dusp8, Dusp7, Dusp9, Dusp2, Dusp16, Dusp6) inhibits Mapk13 {P}
52. (Gna12, Gng12) leads to Rasa2
53. Rasa2 inhibits (Rras {P}, Hras {P}, Rras2 {P}, Mras {P}, Nras {P}, Kras {P})
54. Map3k8 leads to (Map2k1 {P at Ser222, P at Ser218}, Map2k2 {P at Ser226, P at Ser222})
55. Lrrk2 stimulates Map2k4 {P} (PMID 22539006)
56. Map2k4 {P} leads to JNK (Mapk9 {P}, Mapk10 {P}, Mapk8 {P})
57. Map4k3 leads to LOC100912399 (Map3k1) {P}
58. LOC100912399 (Map3k1) {P} leads to Map2k4 {P}
59. Map4k4 leads to LOC100912399 (Map3k1) {P}
60. Map4k1 leads to Map3k11 {P}
61. Map3k11 {P} leads to Map2k7 {P}
62. Map2k7 {P} leads to JNK (Mapk9 {P}, Mapk10 {P}, Mapk8 {P})
63. (Rac2, Rac1, Cdc42, Rac3) leads to LOC100912399 (Map3k1) {P}
64. (Rac2, Rac1, Cdc42, Rac3) leads to (Pak2, Pak1)
65. Pak1 leads to Map3k2 {P}
66. (Hspa8 (Hspa8-ps14), HSPA6, Hspa1a, Hspa1l, Hspa2) inhibits JNK (Mapk9 {P}, Mapk10 {P}, Mapk8 {P})
67. Tp53 {P} leads to [p53 signaling pathway]
68. (Akt3, Akt2, Akt1) inhibits Map2k4 {P}
69. (Akt3, Akt2, Akt1) inhibits Map3k5 {P}
70. Map3k5 {P} leads to (Map2k3 {P}, Map2k6 {P})
71. (Map2k3 {P}, Map2k6 {P}) leads to Mapk12 {P}
72. Ppm1a inhibits Map2k7 {P}
73. Ppm1a inhibits (Map2k3 {P}, Map2k6 {P})
74. LOC103694380 binds Tnfrsf1a
75. (Il1a, Il1b) binds Il1r2
76. (Il1r1, Il1r2) leads to Casp3
77. (Il1r1, Il1r2) leads to Traf2
78. (Il1r1, Il1r2) leads to Tab1 (dashed line)
79. (Il1r1, Il1r2) leads to Traf6 (dashed line)
80. Casp3 leads to LOC100912399 (Map3k1) {P}
81. Casp3 leads to (Pak2, Pak1)
82. Casp3 leads to (Stk4, Stk3)
83. Traf2 leads to LOC100912399 (Map3k1) {P}
84. Traf2 leads to Map4k2
85. Traf2 leads to Map3k5 {P}
86. Tab1 leads to LOC100910771 (Map3k7) {P}
87. LOC100910771 (Map3k7) {P} leads to (Ikbkg, Ikbkb {P at Ser181, P at Ser177}, Map3k14, Chuk {P at Thr23})
88. LOC100910771 (Map3k7) {P} leads to Nlk {P}
89. (Ikbkg, Ikbkb {P at Ser181, P at Ser177}, Map3k14, Chuk {P at Thr23}) leads to (Nfkb1, Nfkb2, Rela, Relb) (dashed line)
90. (Nfkb1, Nfkb2, Rela, Relb) leads to Proliferation, inflammation, anti-apoptosis (dashed line)
91. Nlk {P} leads to [Wnt signaling pathway] (dashed line)
92. Traf6 -- Tab2
93. Traf6 -- Ecsit
94. Tab2 leads to LOC100910771 (Map3k7) {P}
95. Faslg binds Fas
96. Fas leads to Daxx
97. Daxx leads to Map3k5 {P}
98. (Ppp5c, PPP5D1) inhibits Map3k5 {P}
99. (Tgfb1, Tgfb2, Tgfb3) binds (Tgfbr1, Tgfbr2)
100. (Tgfbr1, Tgfbr2) leads to Daxx
101. LPS binds Cd14
102. Cd14 leads to Tab1 (dashed line)
103. Ppm1b inhibits LOC100910771 (Map3k7) {P}
104. (Mapkapk2 {P}, Cdc25b {P}, Mapkapk5 {P}, Rps6ka5 {P}, Rps6ka4 {P}, Mapkapk3 {P}) leads to Hspb1 {P}
105. (Mapkapk2 {P}, Cdc25b {P}, Mapkapk5 {P}, Rps6ka5 {P}, Rps6ka4 {P}, Mapkapk3 {P}) leads to Atf4 {P}
106. DNA damage leads to Gadd45a (dashed line)
107. Gadd45a leads to Map3k4 (PMID 17726008)
108. Serum, EGF, reactive oxygen species. or Srk tyrokinase downstream leads to Map2k5 (dashed line)
109. Map2k5 leads to LOC100912585 {P}
110. LOC100912585 {P} leads to Nr4a1 {P}
111. Nr4a1 {P} -> Proliferation, differentiation (transcription/translation)

Also drawn, without a connecting line: (Crk, LOC100911248 (Crkl)); (Arrb2, Arrb1); Stmn1 {P}; Fgf8; Fgf4; Fgf20; Fgf9; Fgf1; Fgf21; Fgf10; Fgf2; Fgf22; Fgf11; Fgf3; Fgf23; Ngf; Fgf12; Fgf18; Fgf13; Fgf5; Fgf17; Ntf3; Fgf14; Fgf6; Fgf16; Ntf4; Lamtor3; Fgf7; Fgf19; Mapk8ip3; Map3k13; Map3k12; Map3k20; Map3k6

Members (242): Traf6, Mef2c, Srf, Rps6ka3, Map2k3, Elk4, Rap1a, Crk, Il1a, Pdgfb, Akt3, Ecsit, Map3k13, Rasgrp4, Map3k7, Mapk9, Grb2, Mknk1, Dusp1, Stmn1, Elk1, Egfr, Ppp3cb, Ppp3cc, Map4k1, Nfatc1, Arrb2, Mapt, Rasgrp1, Rap1b, Cd14, Ikbkg, Bdnf, Daxx, Mapk10, LOC103694380, Mos, Stk4, Mapk14, Ikbkb, Arrb1, Lrrk2, Casp3, Flna, Prkaca, Mapkapk2, Tnfrsf1a, Map3k14, Hspb1, Map3k20, Gna12, Tgfb1, Map3k1, Map3k2, Max, Dusp10, Rasgrf2, Map4k4, Pdgfrb, Tab1, Map3k4, Gadd45a, Map2k5, Cdc25b, Il1r1, Rac2, Prkcd, Ppp5c, Map2k1, Rac1, Ptpn7, Il1r2, Tab2, Tgfbr1, Mapk1, Ptprr, Ptpn5, Pla2g4d, Braf, Ntrk1, Atf2, Map2k4, Fos, Prkcg, Myc, Sos2, Tgfb2, LOC100912585, Dusp4, Cacng3, Hspa8-ps14, Mapk12, Mapk8ip1, Ppm1a, Il1b, Traf2, Mapk13, Taok1, Map2k6, Dusp8, Akt2, Mapkapk5, Rasa2, Dusp7, Ppp3r2, Fgfr1, Tgfb3, Ppp3ca, Egf, Ddit3, Map3k6, Map3k8, Ngf, Crkl, Taok2, Mapk3, Mapk8, Nr4a1, Prkca, Atf4, Ntf4, Pdgfa, Ntrk2, Faslg, Ppm1b, Fgfr2, Cdc42, Fgfr3, Lamtor3, Fgfr4, Jun, Sos1, Jund, Rras, Hras, Rps6ka5, Map3k12, Tp53, Rras2, Nfkb1, Gng12, Pla2g4c, Nf1, Rasgrp2, Akt1, Rasgrp3, Rasa1, Rasgrf1, Ntf3, Rapgef2, Prkacb, Hspa1a, Stk3, Dusp3, Map4k3, Chuk, Tgfbr2, Nfkb2, Map4k2, Rela, Map2k7, Relb, Ppp3r1, Dusp9, Nlk, Dusp2, Dusp16, Fas, Mknk2, Pla2g4a, Nfatc3, Map3k5, Map3k11, Taok3, Dusp6, Map2k2, Mapk11, Rps6ka4, Mapkapk3, Rac3, Mapk8ip2, Mapk8ip3, Flnb, Flnc, Hspa1l, Hspa2, Mras, Nras, Kras, Raf1, Pla2g4f, Pla2g4b, Pla2g4e, Cacng2, Cacng5, Cacng4, Cacna2d3, Cacng8, Cacng7, Cacng6, Cacna1a, Cacna1b, Cacna1c, Cacna1d, Cacna1e, Cacna1f, Cacna1s, Cacna2d1, Cacnb1, Cacnb2, Cacnb3, Cacnb4, Cacng1, Cacna1i, Cacna1h, Cacna1g, Cacna2d2, Cacna2d4, Fgf4, Fgf1, Fgf2, Fgf3, Fgf5, Fgf6, Fgf7, Fgf8, Fgf9, Fgf10, Fgf11, Fgf12, Fgf13, Fgf14, Fgf20, Fgf21, Fgf22, Fgf23, Fgf18, Fgf17, Fgf16, Fgf19, Pak2, Pak1

Compounds: LPS (CHEBI:16412), IP3 (CHEBI:16595), Ca²⁺ (HMDB0000464), cAMP (HMDB0000058), DAG (CHEBI:18035)

Linked pathways: Wnt signaling pathway; Apoptosis; Cell cycle; p53 signaling pathway; Phosphatidylinositol signaling system
Diagram labels: Legend; Activating mutation; Fibroblast growth factors; Classical MAP kinase Pathway; Scaffold; JNK & p38 MAP kinase pathway; ERK5 pathway
References:
- Huang EJ et al. (2003) Trk receptors: roles in neuronal signal transduction. Annu Rev Biochem. PMID 12676795
- Takeda K et al. (2002) Neuronal p38 MAPK signalling: an emerging regulator of cell fate and function in the nervous system. Genes Cells. PMID 12390245
- Chen CY et al. (2012) (G2019S) LRRK2 activates MKK4-JNK pathway and causes degeneration of SN dopaminergic neurons in a transgenic mouse model of PD. Cell Death Differ. PMID 22539006
- Yang SH et al. (2003) Transcriptional regulation by the MAP kinase signaling cascades. Gene. PMID 14597384
- Harper SJ et al. (2001) Signalling for survival and death in neurones: the role of stress-activated kinases, JNK and p38. Cell Signal. PMID 11369511
- Tanoue T et al. (2002) Docking interactions in the mitogen-activated protein kinase cascades. Pharmacol Ther. PMID 12191611
- Abell AN et al. (2007) MEKK4 stimulation of p38 and JNK activity is negatively regulated by GSK3beta. J Biol Chem. PMID 17726008
- Chen Z et al. (2001) MAP kinases. Chem Rev. PMID 11749383
- Dent P et al. (2003) MAPK pathways in radiation responses. Oncogene. PMID 12947395
- Zhu X et al. (2002) The role of mitogen-activated protein kinase pathways in Alzheimer's disease. Neurosignals. PMID 12566928
- Cho H et al. (2003) Silica induces nuclear factor-kappaB activation through TAK1 and NIK in Rat2 cell line. Toxicol Lett. PMID 12849693